Isoproturon (cpd07890) in ModelSEED biochemistry

formula C12H18N2O, charge 0, mass 206.0; SMILES CC(C)c1ccc(NC(=O)N(C)C)cc1; InChIKey PUIYMUZLKQOUOZ-UHFFFAOYSA-N

Synonyms: 1,1-dimethyl-3-(p-isopropylphenyl)-urea; 1,1-dimethyl-3-[4-(propan-2-yl)phenyl]urea; 3-p-cumenyl-1,1-dimethylurea; N,N-dimethyl-N-[4-(propan-2-yl)phenyl]urea; N-4-isopropylphenyl-N,N-dimethylurea

KEGG C11005; MetaCyc CPD-23253; ChEBI 6049

Consumed in:
- O2 + 2 H+ + Isoproturon + 2 reduced [2Fe-2S]-[ferredoxin] <=> H2O + Formaldehyde + 1-methyl-3-[4-(propan-2-yl)phenyl]urea + 2 oxidized [2Fe-2S]-[ferredoxin] (rxn55943)
- O2 + 2 H+ + Isoproturon + 2 Reduced-ferredoxins <=> H2O + Formaldehyde + 2 Oxidized-ferredoxins + 1-methyl-3-[4-(propan-2-yl)phenyl]urea (rxn58594)
- H2O + H+ + Isoproturon => CO2 + (CH3)2NH + 4-(propan-2-yl)aniline (rxn59919)